GABARAP: pathway-derived functional interactions
Reactome functional interaction network. Organism: Homo sapiens.

- GABARAP is acted on by [activation] BECN1, CHMP2A, CHMP2B, CHMP3, CHMP4A, CHMP4B, CHMP4C, CHMP6, CHMP7, PIK3C3, PIK3R4, UVRAG.
- GABARAP is acted on by [catalysis] ATG4B.
- GABARAP is functionally linked, without direction, to [same complex, same reaction] GABRA2, GABRA3, GABRA4, GABRA5, UBQLN1.
- GABARAP is functionally linked, without direction, to [same complex, shared input] TBC1D25.
- GABARAP is functionally linked, without direction, to [shared input] ATG7.